Organism: Homo sapiens
Source: PhosphoSitePlus regulatory sites

Modified sites with a known effect (1):
- S352 phosphorylation: KITPWPDsRDLDLSD | function: protein degradation; ubiquitination; receptor desensitization, altered | PMID 10400664; 36448459

Protein: CNR2 (cannabinoid receptor 2)
Protein type: GPCR, family 1; Membrane protein, integral; Membrane protein, multi-pass; Receptor, GPCR
UniProt: P34972
